Organism: Candida dubliniensis (strain CD36 / ATCC MYA-646 / CBS 7987 / NCPF 3949 / NRRL Y-17841) (Yeast)

Member: Phosphatidylethanolamine N-methyltransferase, gene CHO2, UniProt B9WL59, EC 2.1.1.17
  a 1,2-diacyl-sn-glycero-3-phosphoethanolamine + S-adenosyl-L-methionine = a 1,2-diacyl-sn-glycero-3-phospho-N-methylethanolamine + S-adenosyl-L-homocysteine + H(+) [RHEA:11164]
  Location: Endoplasmic reticulum membrane; Multi-pass membrane protein
  Evidence for the pathway: by sequence model

Pathway: phosphatidylcholine biosynthesis (phospholipid metabolism) in Candida dubliniensis (strain CD36 / ATCC MYA-646 / CBS 7987 / NCPF 3949 / NRRL Y-17841) (Yeast).
